microRNA: hsa-miR-8071
Species: Mus musculus
Database: miRTarBase
Content: experimentally tested microRNA to target interactions; genes are those of the organism named

Weak evidence from HITS-CLIP聽, PMID 24038734 (2):
Ankrd69, Txlna
